l-Menthol (JP18)
KEGG drug D00064
Also called: Levomenthol; l-Menthol (TN)

## Properties
- Formula: C10H20O
- Exact mass: 156.1514
- Mol weight: 156.26

## Efficacy
- Antiperistaltic (gastric), Pharmaceutic aid (flavor)

## Targets
- TRPM8
- TRPA1

## Classification
- Therapeutic category of drugs in Japan > 7  Agents not mainly for therapeutic purpose > 71  Dispensing medicines > 714  Flavorings, deodorants, coloring agents > 7149  Others
- Therapeutic category of drugs in Japan > 7  Agents not mainly for therapeutic purpose > 79  Other agents not mainly for therapeutic purpose > 799  Miscellaneous > 7990  Miscellaneous
- Classification of Japanese OTC drugs > Agents for integumentary system > 57 Analgesic, antipruritic, astringent, and anti-inflammatory remedies (incl. gel patches)
- Risk category of Japanese OTC drugs > Third-class OTC drugs > Inorganic and organic chemicals > Menthol
- Target-based classification of drugs > Ion channels > Voltage-gated ion channels > Transient receptor potential channels > TRPA1
- Target-based classification of drugs > Ion channels > Voltage-gated ion channels > Transient receptor potential channels > TRPM8
- Drugs listed in the Japanese Pharmacopoeia > Chemicals

## Comment
- Same as: C00400
- Therapeutic category: 7149 7990
- Chemical structure group: DG01385
- Product (DG01385): D00064<JP>
- Product (mixture): D08716<JP> D08718<JP>

## Cross-references
- CAS: 2216-51-5
- PubChem: 7847132
- ChEBI: 15409
- LigandBox: D00064
- NIKKAJI: J9.251G
